Left side:
- biphenyl-2,2',3-triol: CHEBI:28517; formula C12H10O3, charge 0; SMILES Oc1ccccc1-c1cccc(O)c1O
- NADH [NADH(2−)]: CHEBI:57945; formula C21H27N7O14P2, charge -2; SMILES NC(=O)C1=CN([C@@H]2O[C@H](COP(=O)([O-])OP(=O)([O-])OC[C@H]3O[C@@H](n4cnc5c(N)ncnc54)[C@H](O)[C@@H]3O)[C@@H](O)[C@H]2O)C=CC1
- O2 [dioxygen]: CHEBI:15379; formula O2, charge 0; SMILES O=O
- H(+) [hydron]: CHEBI:15378; formula H, charge 1; SMILES [H+]
Right side:
- biphenyl-2,2',3,3'-tetraol: CHEBI:147330; formula C12H10O4, charge 0; SMILES Oc1cccc(-c2cccc(O)c2O)c1O
- NAD(+) [NAD(1−)]: CHEBI:57540; formula C21H26N7O14P2, charge -1; SMILES NC(=O)c1ccc[n+]([C@@H]2O[C@H](COP(=O)([O-])OP(=O)([O-])OC[C@H]3O[C@@H](n4cnc5c(N)ncnc54)[C@H](O)[C@@H]3O)[C@@H](O)[C@H]2O)c1
- H2O [water]: CHEBI:15377; formula H2O, charge 0; SMILES O
Reaction SMILES (left to right): OC1=CC=CC=C1C1=CC=CC(O)=C1O.NC(=O)C1=CN([C@@H]2O[C@H](COP(=O)([O-])OP(=O)([O-])OC[C@H]3O[C@@H](N4C=NC5=C4N=CN=C5N)[C@H](O)[C@@H]3O)[C@@H](O)[C@H]2O)C=CC1.O=O.[H+]>>OC1=C(O)C(C2=CC=CC(O)=C2O)=CC=C1.NC(=O)C1=CC=C[N+]([C@@H]2O[C@H](COP(=O)([O-])OP(=O)([O-])OC[C@H]3O[C@@H](N4C=NC5=C4N=CN=C5N)[C@H](O)[C@@H]3O)[C@@H](O)[C@H]2O)=C1.[H]O[H]
Status: approved, chemically balanced.

Literature: PMID:8449871, PMID:3214154

These participants make up RHEA:63516: biphenyl-2,2',3-triol + NADH + O2 + H(+) = biphenyl-2,2',3,3'-tetraol + NAD(+) + H2O
Gene Ontology function: GO:0102325 2,2',3-trihydroxybiphenyl monooxygenase activity
Cross-references: MetaCyc RXN-13169
